Organism: Arabidopsis thaliana
Source: PlantRegMap

Targets (1):
- WRKY29 (AT4G23550), WRKY family transcription factor: FunTFBS, literature, motif, motif_CE, motif_DGF (seedling)

Regulon: WRKY22 regulon
Regulator gene: AT4G01250, WRKY family transcription factor
